MNXR135246: Calcidiol synthase

Reaction: calciol + a reduced ferredoxin [iron-sulfur] cluster + O2 = calcidiol + an oxidized ferredoxin [iron-sulfur] cluster + H2O
Not balanced or not checked.
Compounds:
- calciol (MNXM1364326; chebi:28940), C27H44O, charge 0, SMILES C=C1CC[C@H](O)C/C1=C/C=C1\CCC[C@]2(C)[C@@H]([C@H](C)CCCC(C)C)CC[C@@H]12
- a reduced ferredoxin [iron-sulfur] cluster (MNXM169; metacycM:Reduced-ferredoxins), Fe2S2*8, charge 1, SMILES [*][*][Fe+2]1([*][*])[S-2][Fe+3]([*][*])([*][*])[S-2]1
- O2 (MNXM735438; chebi:15379), O2, charge 0, SMILES O=O
- calcidiol (MNXM1371240; chebi:17933), C27H44O2, charge 0, SMILES C=C1CC[C@H](O)C/C1=C/C=C1\CCC[C@]2(C)[C@@H]([C@H](C)CCCC(C)(C)O)CC[C@@H]12
- an oxidized ferredoxin [iron-sulfur] cluster (MNXM178; metacycM:Oxidized-ferredoxins), Fe2S2*8, charge 2, SMILES [*][*][Fe+3]1([*][*])[S-2][Fe+3]([*][*])([*][*])[S-2]1
- H2O (WATER; mnx:WATER), H2O, charge 0, SMILES [H]O[H]
EC numbers: 1.14.13.-

The same reaction in each source database:
- BiGG CADS (Calcidiol synthase): H2O H2O + Oxidized ferredoxin + 25-Hydroxyvitamin D3 = O2 O2 + Reduced ferredoxin + Calciol; (+)-Vitamin D3
- ModelSEED rxn06424 (R03611; calcidiol synthase; vitamin D 25-hydroxylase): H2O + Calcidiol + Oxidizedferredoxin = O2 + 2 H+ + Vitamin D3 + Reducedferredoxin
- ModelSEED rxn34588 (calcidiol synthase; R_CADS; vitamin D 25-hydroxylase): O2 + 2 H+ + Vitamin D3 + Reducedferredoxin = H2O + Calcidiol + Oxidizedferredoxin
